Organism: Homo sapiens
Source: HGNC, mainclass

Members (41):
- CXCR1, CXCR2, IL10RA, IL10RB, IL11RA, IL12RB1, IL12RB2, IL13RA1, IL13RA2, IL15RA, IL17RA, IL17RB, IL17RC, IL17RD, IL17RE, IL18R1, IL18RAP, IL1R1, IL1R2, IL1RAP, IL1RAPL1, IL1RAPL2, IL1RL1, IL1RL2, IL20RA, IL20RB, IL21R, IL22RA1, IL22RA2, IL27RA, IL2RA, IL2RB, IL2RG, IL31RA, IL3RA, IL4R, IL5RA, IL6R, IL6ST, IL7R, IL9R

Category: Interleukin receptors